HSPA8 (heat shock 70kDa protein 8)
Signalling relations curated in SPIKE. Organism: Homo sapiens.

Member of: HSC70-BAG2-STUB1 (complex)
Upstream: ATM regulates (effect not stated) HSPA8 by phosphorylation. Shelly [Matsuoka 2007, PMID 17525332]
Upstream: TP53 inhibits (-) HSPA8 by transcription regulation. Automated transfer [Riley 2008, PMID 18431400]
Upstream: ATR regulates (effect not stated) HSPA8 by phosphorylation. QIN [Mu 2007, PMID 17478428]
Upstream: ESR1 activates (+) HSPA8 by transcription regulation [Charpentier 2000, PMID 11085516]
Interacts with: UBC (IP) [PMID 16169070]; VCL (IP) [PMID 16189514]; HSP90AA1 (IP) [PMID 16189514]; HSF1 (IP) [PMID 16189514]; TAB1 (Y2H) [PMID 14743216, 17145710]; GAK (IP) [PMID 16189514]; GOT2 (IP) [PMID 16189514]; STMN1 (IP) [PMID 16713569]; DNAJB6 (Y2H) [PMID 10954706]; TAB2 (Y2H) [PMID 14743216, 17145710]; TM4SF1 (IP) [PMID 16169070]; YWHAQ [PMID 15324660]; RIPK3 (IP) [PMID 14743216]; BAG3 (IP) [PMID 16189514]; MAP3K8 (Y2H) [PMID 17145710]; IKBKG (Y2H) [PMID 14743216, 17145710]; MPRIP [PMID 14743216]; TRADD (Y2H) [PMID 14743216, 17145710]; RIPK1 (Y2H) [PMID 14743216, 17145710]; IKBKB (Y2H) [PMID 14743216, 17145710]; RELB (Y2H) [PMID 14743216, 17145710]; RELA (Y2H) [PMID 14743216, 17145710]; REL (Y2H) [PMID 17145710]; RGS2 (IP) [PMID 16169070]; HSPBP1 (Y2H) [PMID 16169070]
Interacts with: CYCS (IP) [PMID 16713569]; ERH (IP) [PMID 16169070]; NOA1 (Y2H) [PMID 16169070, 17145710]; RPS27A (Y2H) [PMID 16169070, 17145710]; SF3A2 [PMID 17332742]; YWHAZ [PMID 15161933]; PHC1 (IP) [PMID 16169070]; IKBKE (Y2H) [PMID 14743216, 17145710]; TADA3 (IP) [PMID 16169070]; RPAIN [PMID 14743216]; CFTR [PMID 19878303]; DNAJA1 (IP) [PMID 16189514]; PRIM1 [PMID 14743216]; FBP1 (IP) [PMID 16169070]; ACTB (Y2H) [PMID 17145710]; CROT [PMID 14743216]; HSPH1 (IP) [PMID 16189514]; CLTA (IP) [PMID 16189514]; EGFR (Y2H) [PMID 17145710]; DPP3 (IP) [PMID 16169070]; ARRB2 (IP) [PMID 17620599]; RIPK2 (Y2H) [PMID 14743216, 17145710]; COL7A1 (IP) [PMID 16169070]; CHRM1 (IP) [PMID 17022977]; MAP3K14 (Y2H) [PMID 14743216, 17145710]
Interacts with: ARRB1 (IP) [PMID 17620599]; HDAC3 (IP) [PMID 16189514]; C1QBP (IP) [PMID 16713569]; MAP4K4 [PMID 14743216]; MAP3K7 (Y2H) [PMID 14743216, 17145710]; RAB14 (Y2H) [PMID 16169070]; TANK (Y2H) [PMID 14743216, 17145710]; RTN3 [PMID 11222862]; STUB1 (IP) [PMID 16169850, 16189514, 16275660]; NFKB1 (IP) [PMID 14743216]; NFKB2 (Y2H) [PMID 14743216, 17145710]; NFKBIA (Y2H) [PMID 14743216, 17145710]; NFKBIE (Y2H) [PMID 14743216, 17145710]; NFKBIB (Y2H) [PMID 14743216, 17145710]; TBK1 (Y2H) [PMID 14743216, 17145710]; ABI1 (IP) [PMID 15048123]; DNAJA3 (IP) [PMID 16713569]; TSSK6 (Y2H) [PMID 17145710]; GRB2 (Y2H) [PMID 17145710]; DNAJB1 (IP) [PMID 16189514]; TRAF1 (Y2H) [PMID 14743216, 17145710]; TRAF2 (Y2H) [PMID 14743216, 17145710]; TRAF6 (Y2H) [PMID 14743216, 17145710]; MAP3K1 (Y2H) [PMID 14743216, 17145710]; MAP3K3 (Y2H) [PMID 14743216, 17145710]
Interacts with: TNFRSF1A (IP) [PMID 14743216, 16189514]; TNFRSF1B (Y2H) [PMID 14743216, 17145710]; CCT3 (IP) [PMID 16189514]; GCH1 (Y2H) [PMID 16696853, 17145710]; APP (Y2H) [PMID 17145710]; BRMS1 (Y2H) [PMID 17145710]; BAG1 (IP) [PMID 16189514, 19800331]